C8x-C8y:*-C1b:C8x+C8y-C8x+C8y
KEGG reaction class RC00209 (atom-type changes at the reaction centre, the different atoms and the matched atoms)

Substrate-product pairs
5-Bromo-L-tryptophan / 5-Bromoindole
tRNA containing 2-thiouridine / tRNA containing 5-carboxymethylaminomethyl-2-thiouridine
Isoxazolin-5-one / 3-(5-Oxoisoxazolin-4-yl)-L-alanine
L-Tryptophan / 7-(3-Methylbut-2-enyl)-L-tryptophan
3-Dimethylallyl-beta-hydroxy-L-tyrosyl-[pcp] / beta-Hydroxy-L-tyrosyl-[pcp]
3-(4-Hydroxyphenyl)pyruvate / 3-Dimethylallyl-4-hydroxyphenylpyruvate
4-Hydroxybenzoate / 3-Nonaprenyl-4-hydroxybenzoate
dCMP / 5-Hydroxymethyldeoxycytidylate
4-Hydroxybenzoate / 4-Hydroxy-3-polyprenylbenzoate
4-Hydroxybenzoate / 3-Hexaprenyl-4-hydroxybenzoate
L-Tryptophan / Indole
4-Hydroxybenzoate / Geranyl-hydroxybenzoate
4-Hydroxybenzoate / 3-Octaprenyl-4-hydroxybenzoate
Tryptophan / Dimethylallyltryptophan
5,10-Dihydrophenazine-1-carboxylate / 9-(Dimethylallyl)-5,10-dihydrophenazine-1-carboxylate
3,6,9-Trihydroxypterocarpan / Glyceocarpin
L-Tryptophan / 4-(3-Methylbut-2-enyl)-L-tryptophan
Indole / Indole-3-acetate

Reactions
5-Bromo-L-tryptophan + H2O <=> 5-Bromoindole + Pyruvate + Ammonia (R13745)
tRNA containing 2-thiouridine + Glycine + Folinic acid + Reduced acceptor <=> tRNA containing 5-carboxymethylaminomethyl-2-thiouridine + Tetrahydrofolate + Acceptor + H2O (R08701)
O-Acetyl-L-serine + Isoxazolin-5-one <=> 3-(5-Oxoisoxazolin-4-yl)-L-alanine + Acetate (R10840)
Dimethylallyl diphosphate + L-Tryptophan <=> Diphosphate + 7-(3-Methylbut-2-enyl)-L-tryptophan (R09638)
beta-Hydroxy-L-tyrosyl-[pcp] <=> 3-Dimethylallyl-beta-hydroxy-L-tyrosyl-[pcp] (R06760)
3-(4-Hydroxyphenyl)pyruvate + Dimethylallyl diphosphate <=> 3-Dimethylallyl-4-hydroxyphenylpyruvate + Diphosphate (R06757)
all-trans-Nonaprenyl diphosphate + 4-Hydroxybenzoate <=> Diphosphate + 3-Nonaprenyl-4-hydroxybenzoate (R07273)
5,10-Methylenetetrahydrofolate + H2O + dCMP <=> Tetrahydrofolate + 5-Hydroxymethyldeoxycytidylate (R01669)
all-trans-Polyprenyl diphosphate + 4-Hydroxybenzoate <=> 4-Hydroxy-3-polyprenylbenzoate + Diphosphate (R05000)
all-trans-Hexaprenyl diphosphate + 4-Hydroxybenzoate <=> 3-Hexaprenyl-4-hydroxybenzoate + Diphosphate (R05616)
L-Serine + Indole <=> L-Tryptophan + H2O (R00674)
4-Hydroxybenzoate + Geranyl diphosphate <=> Geranyl-hydroxybenzoate + Diphosphate (R09040)
L-Tryptophan <=> Indole + Dehydroalanine (R12758)
all-trans-Octaprenyl diphosphate + 4-Hydroxybenzoate <=> 3-Octaprenyl-4-hydroxybenzoate + Diphosphate (R05615)
L-Tryptophan + H2O <=> Indole + Pyruvate + Ammonia (R00673)
Tryptophan + Dimethylallyl diphosphate <=> Dimethylallyltryptophan + Diphosphate (R02943)
Dimethylallyl diphosphate + 5,10-Dihydrophenazine-1-carboxylate <=> Diphosphate + 9-(Dimethylallyl)-5,10-dihydrophenazine-1-carboxylate (R10966)
Dimethylallyl diphosphate + 3,6,9-Trihydroxypterocarpan <=> Diphosphate + Glyceocarpin (R07271)
Dimethylallyl diphosphate + L-Tryptophan <=> Diphosphate + 4-(3-Methylbut-2-enyl)-L-tryptophan (R01657)
Indole <=> Indole-3-acetate (R08609)

Pathways
Ubiquinone and other terpenoid-quinone biosynthesis (rn00130)
Pyrimidine metabolism (rn00240)
Tryptophan metabolism (rn00380)
Phenylalanine, tyrosine and tryptophan biosynthesis (rn00400)
Novobiocin biosynthesis (rn00401)
Phenazine biosynthesis (rn00405)
Indole alkaloid biosynthesis (rn00901)
Isoflavonoid biosynthesis (rn00943)
Metabolic pathways (rn01100)
Biosynthesis of secondary metabolites (rn01110)
Biosynthesis of cofactors (rn01240)

Orthologs
tryptophanase [EC:4.1.99.1] (K01667)
tryptophan synthase alpha chain [EC:4.2.1.20] (K01695)
tryptophan synthase beta chain [EC:4.2.1.20] (K01696)
4-hydroxybenzoate polyprenyltransferase [EC:2.5.1.39] (K03179)
tRNA uridine 5-carboxymethylaminomethyl modification enzyme (K03495)
tRNA modification GTPase [EC:3.6.-.-] (K03650)
tryptophan synthase beta chain [EC:4.2.1.20] (K06001)
4-hydroxybenzoate polyprenyltransferase [EC:2.5.1.39] (K06125)
4-hydroxyphenylpyruvate 3-dimethylallyltransferase [EC:2.5.1.111] (K12707)
4-hydroxybenzoate geranyltransferase [EC:2.5.1.93] (K13565)
tryptophan 4-dimethylallyltransferase [EC:2.5.1.34] (K14130)
Straboviridae dCMP hydroxymethylase [EC:2.1.2.8] (K19796)
5,10-dihydrophenazine-1-carboxylate 9-dimethylallyltransferase [EC:2.5.1.121] (K21338)
